MNXR157509: Gluconate 2 dehydrogenase periplasm

Reaction: ubiquinone-8 [side 1] + D-gluconate [side 2] = ubiquinol-8 [side 1] + 2-dehydro-D-gluconate [side 2]
Mass and charge balanced. Transport between compartments.
Compounds:
- ubiquinone-8 (MNXM1368798; chebi:61683), C49H74O4, charge 0, SMILES COC1=C(OC)C(=O)C(C/C=C(\C)CC/C=C(\C)CC/C=C(\C)CC/C=C(\C)CC/C=C(\C)CC/C=C(\C)CC/C=C(\C)CCC=C(C)C)=C(C)C1=O
- D-gluconate (MNXM341; chebi:18391), C6H11O7, charge -1, SMILES O=C([O-])[C@H](O)[C@@H](O)[C@H](O)[C@H](O)CO
- ubiquinol-8 (MNXM191; chebi:61682), C49H76O4, charge 0, SMILES COC1=C(O)C(C)=C(C/C=C(\C)CC/C=C(\C)CC/C=C(\C)CC/C=C(\C)CC/C=C(\C)CC/C=C(\C)CC/C=C(\C)CCC=C(C)C)C(O)=C1OC
- 2-dehydro-D-gluconate (MNXM582; chebi:16808), C6H9O7, charge -1, SMILES O=C([O-])C(=O)[C@@H](O)[C@H](O)[C@H](O)CO

The same reaction in each source database:
- BiGG GAD2ktpp (Gluconate 2 dehydrogenase periplasm): Ubiquinol-8 [cytosol] + 2-Dehydro-D-gluconate [periplasm] = Ubiquinone-8 [cytosol] + D-Gluconate [periplasm]
